N(7)-methylguanine-tRNA biosynthesis in Synechococcus sp. (strain WH7803)

Class: tRNA modification

Member: tRNA (guanine-N(7)-)-methyltransferase, gene trmB (SynWH7803_0331), UniProt A5GIJ2, EC 2.1.1.33
  guanosine(46) in tRNA + S-adenosyl-L-methionine = N(7)-methylguanosine(46) in tRNA + S-adenosyl-L-homocysteine [RHEA:42708]
  Evidence for the pathway: by sequence model
